Carotenoid biosynthesis in Chlamydomonas reinhardtii
Subsystem of iRC1080, a genome-scale metabolic model of Chlamydomonas reinhardtii. It holds 23 reactions and 15 genes.

- Alpha-Carotene + H+ + NADPH + O2 => H2O + NADP+ + Zeinoxanthin in the thylakoid. Alpha-carotene hydroxylase (zeinoxanthin forming) (EC 1.14.99), encoded by CRv4_Au5_s17_g7679_t1 or CRv4_Au5_s2_g9059_t1. MetaNetX MNXR138172.
- H+ + NADPH + O2 + Zeinoxanthin => H2O + Lutein + NADP+ in the thylakoid. Zeinoxanthin hydroxylase (EC 1.14.99.45), encoded by CRv4_Au5_s1_g1522_t1 or CRv4_Au5_s1_g2309_t1 or CRv4_Au5_s15_g5977_t1 or CRv4_Au5_s8_g14924_t1. MetaNetX MNXR138934.
- H+ + Lutein + NADPH + O2 <=> H2O + Loroxanthin + NADP+ in the thylakoid. Lutein hydroxylase, no gene assigned. MetaNetX MNXR101253.
- Alpha-Carotene + H+ + NADPH + O2 => Alpha-Cryptoxanthin + H2O + NADP+ in the thylakoid. Alpha-carotene hydroxylase (alpha-cryptoxanthin forming) (EC 1.14.99), encoded by CRv4_Au5_s1_g1522_t1 or CRv4_Au5_s1_g2309_t1 or CRv4_Au5_s15_g5977_t1 or CRv4_Au5_s8_g14924_t1. MetaNetX MNXR96720.
- Alpha-Cryptoxanthin + H+ + NADPH + O2 => H2O + Lutein + NADP+ in the thylakoid. Cryptoxanthin hydroxylase (EC 1.14.99.45), no gene assigned. MetaNetX MNXR96955.
- Gamma-Carotene <=> Beta-Carotene in the thylakoid. Lycopene cyclase (beta-carotene producing) (EC 5.5.1.19), encoded by CRv4_Au5_s41_g11880_t1. Rhea 32239, 32241; KEGG R03824; MetaNetX MNXR100063.
- Beta-Carotene + H+ + NADPH + O2 <=> Beta-Cryptoxanthin + H2O + NADP+ in the thylakoid. Beta-carotene hydroxylase, encoded by CRv4_Au5_s17_g7679_t1 or CRv4_Au5_s2_g9059_t1. MetaNetX MNXR96218.
- Beta-Cryptoxanthin + H+ + NADPH + O2 <=> H2O + NADP+ + Zeaxanthin in the thylakoid. Beta-Cryptoxanthin hydroxylase, encoded by CRv4_Au5_s17_g7679_t1 or CRv4_Au5_s2_g9059_t1. MetaNetX MNXR96219.
- Antheraxanthin + L-Ascorbate <=> Dehydroascorbate + H2O + Zeaxanthin in the thylakoid. Antheraxanthin:ascorbate oxidoreductase (EC 1.23.5.1), encoded by CRv4_Au5_s2_g9254_t1. Rhea 21800, 21801; KEGG R07179; MetaNetX MNXR138052.
- L-Ascorbate + Violaxanthin <=> Antheraxanthin + Dehydroascorbate + H2O in the thylakoid. Violaxanthin:ascorbate oxidoreductase (EC 1.23.5.1), encoded by CRv4_Au5_s2_g9254_t1. Rhea 15355, 15354; KEGG R07178; MetaNetX MNXR138919.
- Antheraxanthin + H+ + NADPH + O2 => H2O + NADP+ + Violaxanthin in the thylakoid. Antheraxanthin,NADH:oxygen oxidoreductase (EC 1.14.13.90), encoded by CRv4_Au5_s2_g8454_t1. MetaNetX MNXR95849.
- Violaxanthin <=> Neoxanthin in the thylakoid. Neoxanthin synthase (EC 5.3.99.9), no gene assigned. Rhea 10128, 10131; KEGG R06948; MetaNetX MNXR101942.
- H+ + NADPH + O2 + Zeaxanthin => Antheraxanthin + H2O + NADP+ in the thylakoid. Zeaxanthin,NADH:oxygen oxidoreductase (EC 1.14.13.90), encoded by CRv4_Au5_s2_g8454_t1. MetaNetX MNXR105273.
- Beta-Carotene + Reduced ferredoxin + O2 <=> Echinenone + Oxidized ferredoxin + H2O + 2 H+ in the thylakoid. Beta-carotene ketolase, encoded by CRv4_Au5_s14_g5591_t1 and CRv4_Au5_s4_g11573_t1. MetaNetX MNXR96221.
- 2 Geranylgeranyl diphosphate C20H33O7P2 => 2 H+ + All-trans-Phytoene + 2 Diphosphate in the chloroplast. Phytoene synthase, encoded by CRv4_Au5_s11_g2516_t1. MetaNetX MNXR103311.
- All-trans-Phytoene + Plastoquinone <=> All-trans-Phytofluene + Plastoquinol in the chloroplast. Phytoene desaturase (1), encoded by CRv4_Au5_s12_g3267_t1. MetaNetX MNXR102435.
- All-trans-Phytofluene + Plastoquinone <=> Plastoquinol + Zeta-Carotene in the chloroplast. Phytoene desaturase (2), encoded by CRv4_Au5_s12_g3267_t1. MetaNetX MNXR102436.
- Neurosporene + O2 + Plastoquinol <=> 2 H2O + Lycopene + Plastoquinone in the chloroplast. Neurosporene oxidoreductase, encoded by CRv4_Au5_s7_g13718_t1. MetaNetX MNXR102000.
- Lycopene <=> Delta-Carotene in the chloroplast. Lycopene cyclase (delta-carotene producing) (EC 5.5.1.18), encoded by CRv4_Au5_s6_g12748_t1. KEGG R06963; MetaNetX MNXR101029.
- Delta-Carotene <=> Alpha-Carotene in the chloroplast. Lycopene cyclase (alpha-carotene producing) (EC 5.5.1.19), encoded by CRv4_Au5_s41_g11880_t1. KEGG R06962; MetaNetX MNXR101028.
- Delta-Carotene <=> Epsilon-Carotene in the chloroplast. Lycopene cyclase (epsilon-carotene producing) (EC 5.5.1.18), encoded by CRv4_Au5_s6_g12748_t1. KEGG R07840; MetaNetX MNXR101030.
- Lycopene <=> Gamma-Carotene in the chloroplast. Lycopene cyclase (gamma-carotene producing) (EC 5.5.1.19), encoded by CRv4_Au5_s41_g11880_t1. Rhea 32220, 32219; KEGG R05341; MetaNetX MNXR101031.
- O2 + Plastoquinol + Zeta-Carotene <=> 2 H2O + Neurosporene + Plastoquinone in the chloroplast. Zeta-carotene desaturase, encoded by CRv4_Au5_s7_g13718_t1. MetaNetX MNXR105276.